Text mining of the figure suggests these Homo sapiens genes: NPPA, NFKB1, TRPV4, PRKAA1, PRKAA2, PRKAB1, PRKAB2, PRKAG1, PRKAG2, PRKAG3

Caption: Schematic diagram depicting ketamine administration-induced anti-inflammation and anti-oxidative effects on PND after tibial fracture surgery, which may be mediated by the TRPV4/AMPK/NF-κB signaling pathway. PND, perioperative neurocognitive disorder; TRPV4, transient receptor potential vanilloid 4; AMPK, adenosine monophosphate-activated protein kinase.
Paper: Ketamine administration ameliorates anesthesia and surgery-induced cognitive dysfunction via activation of TRPV4 channel opening. Qi Li, et al. Exp Ther Med. 2022 Jul;24(1):478. PMC9214599, F6
Pathway figure: Ketamine administration ameliorates anesthesia and surgery-induced cognitive dysfunction via activation of TRPV4 channel opening
